Scopolin (cpd01077) in ModelSEED biochemistry

formula C16H18O9, charge 0, mass 354.0; SMILES COc1cc2ccc(=O)oc2cc1O[C@@H]1O[C@H](CO)[C@@H](O)[C@H](O)[C@H]1O; InChIKey SGTCGCCQZOUMJJ-YMILTQATSA-N

Synonyms: 6-methoxy-2-oxo-2H-chromen-7-yl beta-D-glucopyranoside; 7-(beta-D-glucopyranosoyloxy)-6-methoxy-2H-1-benzopyran-2-one

KEGG C01527; MetaCyc SCOPOLIN; ChEBI 16065

Formed in:
- UDP-glucose + Scopoletin => UDP + H+ + Scopolin (rxn02568, EC 2.4.1.128)
- Scopoletin + UDP-GLUCOSE => UDP + H+ + Scopolin (rxn27101, EC 2.4.1.128)
- D-Glucose + Scopoletin => H2O + Scopolin (rxn44618)